Automatic matches of the figure's words to Homo sapiens gene names (unchecked): MAPK1, MAPK3, MAPK11, MAPK12, MAPK13, MAPK14, MAPK8, MAPK9, MAPK10, CRK, AIMP2, GRAP2, AHSA1, POLDIP2, RUNX2, MID1, SP7, BGLAP, COL1A1, ALPP, ATHS, SLPI, CCL27, ATRNL1, PDLIM3, NAT10, ASRGL1, SPP1

Caption: Schematic diagram demonstrating the involvement of p38 MAPK pathway as a part mechanism of the shear-stress-application-enhanced osteogenic differentiation of hDPSCs. This image was created in BioRender (version 04). Lwin, H. (2025) https://BioRender.com/mcrjdw8 (accessed on 10 June 2025)
Paper: Shear Stress Regulates Osteogenic Differentiation of Human Dental Pulp Stem Cells via the p38 Pathway. Hnin Yu Lwin, et al. Int J Mol Sci. 2025 Jun;26(12). PMC12193168, F6
Pathway figure: Schematic diagram demonstrating the involvement of p38 MAPK pathway as a part mechanism of the shear-stress-application-enhanced osteogenic differentiation of hDPSCs
